One subsystem of iNF517, a genome-scale metabolic model of Lactococcus lactis subsp. cremoris MG1363: 1 reaction and 1 gene.

1. N-acetylmannosamine 6-phosphate epimerase, EC 5.1.3.9
   N-Acetyl-D-mannosamine 6-phosphate → N-Acetyl-D-glucosamine 6-phosphate  (cytosol)
   Genes: LLMG_RS06665

Subsystem: Putative